Pathway figure: Integrin-dependent adhesion and mechanotransduction pathways
Paper: The extracellular matrix modulates the metastatic journey. FuiBoon Kai, et al. Dev Cell. ;49(3):332-346. PMC6527347, Figure 2

Caption: Integrin-dependent adhesion and mechanotransduction pathways. Cells constantly sample the biochemical composition of the surrounding ECM using cell surface receptors such as integrins, discoidin domain receptors (DDRs) and syndecans and modulate intracellular signaling pathways accordingly. Integrins crosstalk with multiple transmembrane proteins including growth factor receptors (GFRs). The crosstalk between integrins and adJacent transmembrane molecules can synergize to potentiate Rho GTPase activity, focal adhesion assembly, kinase signaling and stimulate gene transcription to induce tumor cell growth, survival and motility and may even induce differentiation. (Left) When adhesion signaling is low, integrins remain in an inactive conformation. (Right) Binding of integrins to ECM ligands can trigger the recruitment and activation of talin and the subsequent association of molecules such as vinculin and paxillin and integrin-linked kinase (ILK) and the activation of focal adhesion kinase (FAK) that promote the assembly of adhesion complexes. For example, paxillin and FAK form a complex with Src kinase to activate the PI3K-Akt pro-survival signaling pathway. The crosstalk between integrins and GFR pathways can also potentiate Rho GTPase signaling. RhoA stimulates ROCK kinase activity, which increases the level of phosphorylated myosin light chain (MLC) to stimulate actomyosin contraction. Rac, Rho, and Cdc42 GTPases also promote the formation of invasive cellular protrusions, such as lamellipodia, filopodia, and invadosomes. Upon ECM ligand ligation, DDRs and syndecans can recruit diverse signaling molecules such as myosin IIA to promote cell contractibility and migration. Cells additionally interrogate the mechanical properties of the ECM using integrins through a process termed mechanotransduction. Stiff substrates promote integrin clustering, adhesion signaling, and TWIST1 and YAP translocation into the nucleus to activate transcription programs that promote epithelial mesenchymal transition. In addition, a bulky glycocalyx on the plasma membrane can directly exert stress on integrins to enhance their activation and once ligated induces a kinetic trap that physically clusters integrins to promote their assembly into focal adhesions that enhance adhesion signaling.
